Pathway: pentose phosphate pathway
Organism: Burkholderia vietnamiensis (strain G4 / LMG 22486) (Burkholderia cepacia (strain R1808))

Class: Carbohydrate degradation

Sub-pathway: D-ribose 5-phosphate from D-ribulose 5-phosphate (non-oxidative stage)
Step 1 of 1: Ribose-5-phosphate isomerase A, gene rpiA (Bcep1808_1513), UniProt A4JE17, EC 5.3.1.6
  aldehydo-D-ribose 5-phosphate = D-ribulose 5-phosphate [RHEA:14657]
  Evidence for the pathway: by sequence model

Sub-pathway: D-glyceraldehyde 3-phosphate and beta-D-fructose 6-phosphate from D-ribose 5-phosphate and D-xylulose 5-phosphate (non-oxidative stage)
Step 2 of 3: Transaldolase, gene tal (Bcep1808_2425), UniProt A4JGM1, EC 2.2.1.2
  D-sedoheptulose 7-phosphate + D-glyceraldehyde 3-phosphate = D-erythrose 4-phosphate + beta-D-fructose 6-phosphate [RHEA:17053]
  Location: Cytoplasm
  Function: Transaldolase involved in the non-oxidative phase in the pentose phosphate pathway. Catalyzes the reversible conversion of sedoheptulose-7-phosphate and D-glyceraldehyde 3-phosphate into erythrose-4-phosphate and beta-D-fructose 6-phosphate. Transaldolase is important for the balance of metabolites in the pentose-phosphate pathway.
  Evidence for the pathway: by sequence model
